CELF1 (Homo sapiens): relations recorded in PhosphoSitePlus

CELF1 has its phosphorylation controlled by AKT1 [PMID 18570922, 22617229, 23312004, 23749302, 24151077, 24275569 and 2 more]; CDK4 [PMID 18570922, 24151077, 26100016, 31383751]; CDK6 [PMID 18570922, 24151077, 26100016, 31383751]; PRKCA [PMID 18570922, 22617229, 23186163, 23312004, 23749302, 24151077 and 7 more].